MNXR131357: reaction in the MetaNetX namespace

Reaction: dichloroacetate (MNXM5126) [side 1] = dichloroacetate (MNXM5126) [side 2]
Mass and charge balanced. Transport between compartments.

The same reaction in each source database:
- SABIO-RK 12470: Dichloroacetate [inside] <=> Dichloroacetate [outside]
